Subunit: CD40
Organism: Homo sapiens

Complexes listed under this subunit:
CD40 x4, CD40LG x6 [PDB; PDB:3qd6]
CD40 x3 [PDB; PDB:8yx1, PDB:7p3i, PDB:5ihl, PDB:8yx9, PDB:6pe9, PDB:6pe8, PDB:5dmj]